Organism: Desulfosudis oleivorans (strain DSM 6200 / JCM 39069 / Hxd3) (Desulfococcus oleovorans)

Sub-pathway: CMP-3-deoxy-D-manno-octulosonate from 3-deoxy-D-manno-octulosonate and CTP
Step 1 of 1: 3-deoxy-manno-octulosonate cytidylyltransferase, gene kdsB (Dole_0968), UniProt A8ZWH0, EC 2.7.7.38
  3-deoxy-alpha-D-manno-oct-2-ulosonate + CTP = CMP-3-deoxy-beta-D-manno-octulosonate + diphosphate [RHEA:23448]
  Location: Cytoplasm
  Evidence for the pathway: by sequence model

Pathway: CMP-3-deoxy-D-manno-octulosonate biosynthesis (nucleotide-sugar biosynthesis) in Desulfosudis oleivorans (strain DSM 6200 / JCM 39069 / Hxd3) (Desulfococcus oleovorans).
